Caption: Metabolic pathways leading to lignin monomers.Only the route toward lignin monomers is shown; side branches of the pathway that result in soluble metabolites are not shown, with the exception of ferulic acid conjugates (see footnote2). As enzymes may have different substrates and pathway perturbation may induce branching pathways, the figure includes only metabolic conversions for which strong evidence exists of involvement in biosynthesis of the shown end products. A question mark “?” means that the enzymes catalyzing the metabolic conversion(s) are not known. C3H, p-COUMARATE 3-HYDROXYLASE; CHI, CHALCONE ISOMERASE; other abbreviations can be found in the manuscript text. 1The exact structures of the 4-dihydroxybenzoate conjugates are not known. 2Only a small portion of the ferulic acid pool is integrated into the lignin polymer; the majority of the pool is metabolized to soluble ferulic acid conjugates. 3The conversion of coniferin to coniferyl alcohol (which subsequently serves as a monomer for lignification) and glucose occurs in the apoplast of gymnosperm trees. Studies in Ginkgo biloba, Pinus contorta, Picea abies (Norway spruce), and Chamaecyparis obtusa (Japanese cypress) indicate that coniferin is a transport form of coniferyl alcohol in these species (; ; ; ).
Paper: Lignin engineering in forest trees: From gene discovery to field trials. Barbara De Meester, et al. Plant Commun. 2022 Nov 14;3(6):100465. PMC9700206, F1
Pathway figure: Lignin engineering in forest trees: From gene discovery to field trials
